DIA1 (SGD:S000004935)
Organism: Saccharomyces cerevisiae S288C
Type: Gene Ontology causal activity model

Annotated activities:
- DIA1 acts in invasive growth in response to glucose limitation [PMID 11063681]
- DIA1 has no recorded molecular function [GO_REF:0000015]
- DIA1 acts in pseudohyphal growth [PMID 11063681]
Other statements:
- DIA1 (located in cytoplasm) [PMID 11914276]